Enantiomer‐specific pharmacokinetics of D,L‐3‐hydroxybutyrate: Implications for the treatment of multiple acyl‐CoA dehydrogenase deficiency
Enantiomer‐specific pharmacokinetics of D,L‐3‐hydroxybutyrate: Implications for the treatment of multiple acyl‐CoA dehydrogenase deficiency. Willemijn J. van Rijt, et al. J Inherit Metab Dis. 2021 Jul;44(4):926-938. PMC8359440, F5

Schematic representation of the proposed production and utilization of ketone bodies. D‐3‐HB is primarily formed in the liver via the 3‐hydroxy‐3‐methylglutaryl‐CoA pathway, whereas the route of endogenous L‐3‐HB synthesis remains to be fully elucidated. In mitochondria, acetoacetyl‐CoA can be converted to L‐3‐HB‐CoA, and subsequently formed to L‐3‐HB via a specific CoA deacylase, however this conversion does not appear to take place in the liver. D‐3‐HB is oxidized to AcAc in extrahepatic tissues and subsequently reconverted to two molecules of acetyl‐CoA which enter the Krebs cycle. In contrast, a specific CoA ligase activates L‐3‐HB to L‐3‐hydroxybutyryl‐CoA after mitochondrial import. L‐3‐hydroxybutyryl‐CoA is metabolized to acetyl CoA by short‐chain acyl‐CoA dehydrogenase., , Next to energy generation, non‐oxidative fates of KB may include fatty acid and cholesterol synthesis. Abbreviations (in alphabetical order): 3‐HMG‐CoA, 3‐hydroxy‐3‐methylglutaryl‐CoA; AcAc, acetoacetate; AcAc‐Coa, acetoacetyl‐CoA; AACS, acetoacetyl‐CoA synthetase; ACC, acetyl‐CoA carboxylase; ACLY, adenosine triphosphate citrate lyase; BDH1, D‐3‐hydroxybutyrate dehydrogenase; CoA, coenzyme A; CPT1, carnitine palmitoyltransferase 1; CPT2, carnitine palmitoyltransferase 2; cThiolase, cytosolic thiolase; D‐3‐HB, D‐3‐hydroxybutyrate; FA, fatty acids; FFA, free fatty acids; HMGCL, 3‐hydroxy‐3‐methylglutaryl‐CoA lyase; HMGCS1, 3‐hydroxy‐3‐methylglutaryl‐CoA synthase 1; HMGCS2, 3‐hydroxy‐3‐methylglutaryl‐CoA synthase 2; L‐3‐HB, L‐3‐hydroxybutyrate; L‐3‐OH‐butyryl‐CoA, L‐3‐hydroxybutyryl‐CoA; mFAO, mitochondrial fatty acid oxidation; mThiolase, mitochondrial thiolase; SCHAD, short‐chain 3‐hydroxyacyl‐CoA dehydrogenase; SCOT, succinyl‐CoA‐3‐oxoacid‐CoA transferase; TCA, tricarboxylic acid; TCT, tricarboxylate transport

Automatic matches of the figure's words to Homo sapiens gene names (unchecked): HMGCS2, HMGCL, AACS, ACLY
